MNXR188377: Malonyl-CoA Decarboxylase cytoplasmic

Reaction: acetyl-CoA (MNXM1104266) + CO2 (MNXM13) = malonyl-CoA (MNXM1106093) + H(+) (MNXM1)
Mass and charge balanced.
Compounds:
- acetyl-CoA (MNXM1104266; chebi:57288), C23H34N7O17P3S, charge -4, SMILES CC(=O)SCCNC(=O)CCNC(=O)[C@H](O)C(C)(C)COP(=O)([O-])OP(=O)([O-])OC[C@H]1O[C@@H](N2C=NC3=C2N=CN=C3N)[C@H](O)[C@@H]1OP(=O)([O-])[O-]
- CO2 (MNXM13; chebi:16526), CO2, charge 0, SMILES O=C=O
- malonyl-CoA (MNXM1106093; chebi:57384), C24H33N7O19P3S, charge -5, SMILES CC(C)(COP(=O)([O-])OP(=O)([O-])OC[C@H]1O[C@@H](N2C=NC3=C2N=CN=C3N)[C@H](O)[C@@H]1OP(=O)([O-])[O-])[C@@H](O)C(=O)NCCC(=O)NCCSC(=O)CC(=O)[O-]
- H(+) (MNXM1; mnx:PROTON), H, charge 1, SMILES [H+]
EC numbers: 2.3.1.226 (carboxymethylproline synthase); 2.3.1.74 (chalcone synthase); 4.1.1.9 (malonyl-CoA decarboxylase)

The same reaction in each source database:
- BiGG MCD (Malonyl-CoA Decarboxylase cytoplasmic): Acetyl-CoA + CO2 CO2 = H+ + Malonyl CoA C24H33N7O19P3S
- BiGG MCDC (Malonyl-CoA decarboxylase): Acetyl-CoA + CO2 CO2 = Malonyl CoA C24H33N7O19P3S
- BiGG MCDm (Malonyl-CoA Decarboxylase, mitochondrial): Acetyl-CoA + CO2 CO2 = H+ + Malonyl CoA C24H33N7O19P3S
- BiGG MCDp (Malonyl-CoA Decarboxylase peroxisomal): Acetyl-CoA + CO2 CO2 = H+ + Malonyl CoA C24H33N7O19P3S
- KEGG R00233 (malonyl-CoA carboxy-lyase (acetyl-CoA-forming)): Malonyl-CoA <=> Acetyl-CoA + CO2
- MetaCyc MALONYL-COA-DECARBOXYLASE-RXN: malonyl-CoA + H+ => acetyl-CoA + CO2
- Rhea 18781: malonyl-CoA + H(+) = acetyl-CoA + CO2
- SABIO-RK 750: Malonyl-CoA = CO2 + Acetyl-CoA
- ModelSEED rxn00174 (malonyl-CoA carboxy-lyase (acetyl-CoA-forming); Malonyl-CoA Decarboxylase; Malonyl-CoA carboxy-lyase; Malonyl-CoA decarboxylase; R00233; malonyl coenzyme A decarboxylase; malonyl-CoA carboxy-lyase; malonyl-CoA decarboxylase): H+ + Malonyl-CoA = CO2 + Acetyl-CoA
- ModelSEED rxn27986 (Malonyl-CoA decarboxylase; MALONYL-COA-DECARBOXYLASE-RXN.m; Malonyl-CoA Decarboxylase; Malonyl-CoA carboxy-lyase; malonyl coenzyme A decarboxylase; malonyl-CoA carboxy-lyase; malonyl-CoA carboxy-lyase (acetyl-CoA-forming); malonyl-CoA decarboxylase): H+ + Malonyl-CoA = CO2 + Acetyl-CoA
- ModelSEED rxn32740 (Malonyl-CoA decarboxylase; Malonyl-CoA Decarboxylase; Malonyl-CoA carboxy-lyase; malonyl coenzyme A decarboxylase; malonyl-CoA carboxy-lyase; malonyl-CoA carboxy-lyase (acetyl-CoA-forming); malonyl-CoA decarboxylase; rxn441_x): H+ + Malonyl-CoA = CO2 + Acetyl-CoA
- VMH MCD: h + Malonyl-CoA => Carbon dioxide + Acetyl-CoA
- VMH MCDm: h + Malonyl-CoA => Carbon dioxide + Acetyl-CoA
- VMH MCDp: h + Malonyl-CoA => Acetyl-CoA + Carbon dioxide
